Glycocholic Acid (part 6 of 11)
Homo sapiens, Comparative Toxicogenomics Database, MeSH D006000

- [Glycochenodeoxycholic Acid co-treated with Deoxycholic Acid co-treated with Chenodeoxycholic Acid co-treated with Glycodeoxycholic Acid co-treated with Glycocholic Acid co-treated with Acetaminophen] results in decreased expression of GSTA4 mRNA (PMID 33819548)
- [Glycochenodeoxycholic Acid co-treated with Deoxycholic Acid co-treated with Chenodeoxycholic Acid co-treated with Glycodeoxycholic Acid co-treated with Glycocholic Acid co-treated with Tartrazine] results in decreased expression of GSTA4 mRNA (PMID 33819548)
- [Cyclosporine co-treated with Glycochenodeoxycholic Acid co-treated with Deoxycholic Acid co-treated with Chenodeoxycholic Acid co-treated with Glycodeoxycholic Acid co-treated with Glycocholic Acid] results in decreased expression of GSTK1 mRNA (PMID 32152650)
- [Cyclosporine co-treated with Glycochenodeoxycholic Acid co-treated with Deoxycholic Acid co-treated with Chenodeoxycholic Acid co-treated with Glycodeoxycholic Acid co-treated with Glycocholic Acid] results in decreased expression of GSTM1 mRNA (PMID 32152650)
- [nefazodone co-treated with Glycochenodeoxycholic Acid co-treated with Deoxycholic Acid co-treated with Chenodeoxycholic Acid co-treated with Glycodeoxycholic Acid co-treated with Glycocholic Acid] results in decreased expression of GSTM1 mRNA (PMID 32152650)
- [Cyclosporine co-treated with Glycochenodeoxycholic Acid co-treated with Deoxycholic Acid co-treated with Chenodeoxycholic Acid co-treated with Glycodeoxycholic Acid co-treated with Glycocholic Acid] results in decreased expression of GSTM2 mRNA (PMID 32152650)
- [nefazodone co-treated with Glycochenodeoxycholic Acid co-treated with Deoxycholic Acid co-treated with Chenodeoxycholic Acid co-treated with Glycodeoxycholic Acid co-treated with Glycocholic Acid] results in decreased expression of GSTM2 mRNA (PMID 32152650)
- [Atazanavir Sulfate co-treated with Glycochenodeoxycholic Acid co-treated with Deoxycholic Acid co-treated with Chenodeoxycholic Acid co-treated with Glycodeoxycholic Acid co-treated with Glycocholic Acid] results in decreased expression of GSTM4 mRNA (PMID 32152650)
- [Cyclosporine co-treated with Glycochenodeoxycholic Acid co-treated with Deoxycholic Acid co-treated with Chenodeoxycholic Acid co-treated with Glycodeoxycholic Acid co-treated with Glycocholic Acid] results in decreased expression of GSTM4 mRNA (PMID 32152650)
- [nefazodone co-treated with Glycochenodeoxycholic Acid co-treated with Deoxycholic Acid co-treated with Chenodeoxycholic Acid co-treated with Glycodeoxycholic Acid co-treated with Glycocholic Acid] results in decreased expression of GSTM4 mRNA (PMID 32152650)
- [Glycochenodeoxycholic Acid co-treated with Deoxycholic Acid co-treated with Chenodeoxycholic Acid co-treated with Glycodeoxycholic Acid co-treated with Glycocholic Acid co-treated with 6-hydroxy-5-((p- sulfophenyl)azo)-2-naphthalenesulfonic acid disodium salt] results in decreased expression of GSTT1 mRNA (PMID 33819548)
- [Glycochenodeoxycholic Acid co-treated with Deoxycholic Acid co-treated with Chenodeoxycholic Acid co-treated with Glycodeoxycholic Acid co-treated with Glycocholic Acid co-treated with Acetaminophen] results in decreased expression of GSTT1 mRNA (PMID 33819548)
- [Glycochenodeoxycholic Acid co-treated with Deoxycholic Acid co-treated with Chenodeoxycholic Acid co-treated with Glycodeoxycholic Acid co-treated with Glycocholic Acid co-treated with Tartrazine] results in decreased expression of GSTT1 mRNA (PMID 33819548)
- [Glycochenodeoxycholic Acid co-treated with Deoxycholic Acid co-treated with Chenodeoxycholic Acid co-treated with Glycodeoxycholic Acid co-treated with Glycocholic Acid co-treated with Triclosan] results in decreased expression of GSTT1 mRNA (PMID 33819548)
- [Glycochenodeoxycholic Acid co-treated with Deoxycholic Acid co-treated with Chenodeoxycholic Acid co-treated with Glycodeoxycholic Acid co-treated with Glycocholic Acid co-treated with Acetaminophen] results in decreased expression of HACL1 mRNA (PMID 33819548)
- [Glycochenodeoxycholic Acid co-treated with Deoxycholic Acid co-treated with Chenodeoxycholic Acid co-treated with Glycodeoxycholic Acid co-treated with Glycocholic Acid co-treated with Atazanavir Sulfate] results in decreased expression of HACL1 mRNA (PMID 33819548)
- [Glycochenodeoxycholic Acid co-treated with Deoxycholic Acid co-treated with Chenodeoxycholic Acid co-treated with Glycodeoxycholic Acid co-treated with Glycocholic Acid] results in decreased expression of HAO2 mRNA (PMID 34589561)
- [Triclosan co-treated with Glycochenodeoxycholic Acid co-treated with Deoxycholic Acid co-treated with Chenodeoxycholic Acid co-treated with Glycodeoxycholic Acid co-treated with Glycocholic Acid] results in decreased expression of HAO2 mRNA (PMID 34589561)
- [Triclosan co-treated with Glycochenodeoxycholic Acid co-treated with Deoxycholic Acid co-treated with Chenodeoxycholic Acid co-treated with Glycodeoxycholic Acid co-treated with Glycocholic Acid] results in increased expression of HERC6 mRNA (PMID 34589561)
- [Cyclosporine co-treated with Glycochenodeoxycholic Acid co-treated with Deoxycholic Acid co-treated with Chenodeoxycholic Acid co-treated with Glycodeoxycholic Acid co-treated with Glycocholic Acid] results in increased expression of HERPUD1 mRNA (PMID 32152650)
- [nefazodone co-treated with Glycochenodeoxycholic Acid co-treated with Deoxycholic Acid co-treated with Chenodeoxycholic Acid co-treated with Glycodeoxycholic Acid co-treated with Glycocholic Acid] results in increased expression of HERPUD1 mRNA (PMID 32152650)
- [Glycochenodeoxycholic Acid co-treated with Deoxycholic Acid co-treated with Chenodeoxycholic Acid co-treated with Glycodeoxycholic Acid co-treated with Glycocholic Acid co-treated with 6-hydroxy-5-((p- sulfophenyl)azo)-2-naphthalenesulfonic acid disodium salt] results in decreased expression of HGF mRNA (PMID 33819548)
- [Glycochenodeoxycholic Acid co-treated with Deoxycholic Acid co-treated with Chenodeoxycholic Acid co-treated with Glycodeoxycholic Acid co-treated with Glycocholic Acid co-treated with Acetaminophen] results in decreased expression of HGF mRNA (PMID 33819548)
- [Glycochenodeoxycholic Acid co-treated with Deoxycholic Acid co-treated with Chenodeoxycholic Acid co-treated with Glycodeoxycholic Acid co-treated with Glycocholic Acid co-treated with Atazanavir Sulfate] results in decreased expression of HGF mRNA (PMID 33819548)
- [Glycochenodeoxycholic Acid co-treated with Deoxycholic Acid co-treated with Chenodeoxycholic Acid co-treated with Glycodeoxycholic Acid co-treated with Glycocholic Acid co-treated with Cyclosporine] results in decreased expression of HGF mRNA (PMID 33819548)
- [Glycochenodeoxycholic Acid co-treated with Deoxycholic Acid co-treated with Chenodeoxycholic Acid co-treated with Glycodeoxycholic Acid co-treated with Glycocholic Acid co-treated with nefazodone] results in decreased expression of HGF mRNA (PMID 33819548)
- [Glycochenodeoxycholic Acid co-treated with Deoxycholic Acid co-treated with Chenodeoxycholic Acid co-treated with Glycodeoxycholic Acid co-treated with Glycocholic Acid] results in decreased expression of HGF mRNA (PMID 33819548)
- [Glycochenodeoxycholic Acid co-treated with Deoxycholic Acid co-treated with Chenodeoxycholic Acid co-treated with Glycodeoxycholic Acid co-treated with Glycocholic Acid co-treated with Acetaminophen] results in decreased expression of HMGCR mRNA (PMID 33819548)
- [Glycochenodeoxycholic Acid co-treated with Deoxycholic Acid co-treated with Chenodeoxycholic Acid co-treated with Glycodeoxycholic Acid co-treated with Glycocholic Acid co-treated with Cyclosporine] results in decreased expression of HMGCR mRNA (PMID 33819548)
- [Acetaminophen co-treated with Glycochenodeoxycholic Acid co-treated with Deoxycholic Acid co-treated with Chenodeoxycholic Acid co-treated with Glycodeoxycholic Acid co-treated with Glycocholic Acid] results in decreased expression of HMGCS2 mRNA (PMID 34589561)
- [Tartrazine co-treated with Glycochenodeoxycholic Acid co-treated with Deoxycholic Acid co-treated with Chenodeoxycholic Acid co-treated with Glycodeoxycholic Acid co-treated with Glycocholic Acid] results in decreased expression of HMGCS2 mRNA (PMID 34589561)
- [Cyclosporine co-treated with Glycochenodeoxycholic Acid co-treated with Deoxycholic Acid co-treated with Chenodeoxycholic Acid co-treated with Glycodeoxycholic Acid co-treated with Glycocholic Acid] results in increased expression of HMOX1 mRNA (PMID 32152650)
- [Acetaminophen co-treated with Glycochenodeoxycholic Acid co-treated with Deoxycholic Acid co-treated with Chenodeoxycholic Acid co-treated with Glycodeoxycholic Acid co-treated with Glycocholic Acid] results in decreased expression of HNMT mRNA (PMID 34589561)
- [Glycochenodeoxycholic Acid co-treated with Deoxycholic Acid co-treated with Chenodeoxycholic Acid co-treated with Glycodeoxycholic Acid co-treated with Glycocholic Acid co-treated with 6-hydroxy-5-((p- sulfophenyl)azo)-2-naphthalenesulfonic acid disodium salt] results in decreased expression of HPX mRNA (PMID 33819548)
- [Glycochenodeoxycholic Acid co-treated with Deoxycholic Acid co-treated with Chenodeoxycholic Acid co-treated with Glycodeoxycholic Acid co-treated with Glycocholic Acid co-treated with Acetaminophen] results in decreased expression of HPX mRNA (PMID 33819548)
- [Glycochenodeoxycholic Acid co-treated with Deoxycholic Acid co-treated with Chenodeoxycholic Acid co-treated with Glycodeoxycholic Acid co-treated with Glycocholic Acid co-treated with Atazanavir Sulfate] results in decreased expression of HPX mRNA (PMID 33819548)
- [Glycochenodeoxycholic Acid co-treated with Deoxycholic Acid co-treated with Chenodeoxycholic Acid co-treated with Glycodeoxycholic Acid co-treated with Glycocholic Acid co-treated with Cyclosporine] results in decreased expression of HPX mRNA (PMID 33819548)
- [Glycochenodeoxycholic Acid co-treated with Deoxycholic Acid co-treated with Chenodeoxycholic Acid co-treated with Glycodeoxycholic Acid co-treated with Glycocholic Acid co-treated with nefazodone] results in decreased expression of HPX mRNA (PMID 33819548)
- [Glycochenodeoxycholic Acid co-treated with Deoxycholic Acid co-treated with Chenodeoxycholic Acid co-treated with Glycodeoxycholic Acid co-treated with Glycocholic Acid co-treated with Tartrazine] results in decreased expression of HPX mRNA (PMID 33819548)
- [Glycochenodeoxycholic Acid co-treated with Deoxycholic Acid co-treated with Chenodeoxycholic Acid co-treated with Glycodeoxycholic Acid co-treated with Glycocholic Acid] results in decreased expression of HPX mRNA (PMID 33819548)
- [Acetaminophen co-treated with Glycochenodeoxycholic Acid co-treated with Deoxycholic Acid co-treated with Chenodeoxycholic Acid co-treated with Glycodeoxycholic Acid co-treated with Glycocholic Acid] results in decreased expression of HSD17B6 mRNA (PMID 34589561)
- [Glycochenodeoxycholic Acid co-treated with Deoxycholic Acid co-treated with Chenodeoxycholic Acid co-treated with Glycodeoxycholic Acid co-treated with Glycocholic Acid co-treated with 6-hydroxy-5-((p- sulfophenyl)azo)-2-naphthalenesulfonic acid disodium salt] results in decreased expression of HSD3B7 mRNA (PMID 33819548)
- [Glycochenodeoxycholic Acid co-treated with Deoxycholic Acid co-treated with Chenodeoxycholic Acid co-treated with Glycodeoxycholic Acid co-treated with Glycocholic Acid co-treated with Acetaminophen] results in decreased expression of HSD3B7 mRNA (PMID 33819548)
- [Glycochenodeoxycholic Acid co-treated with Deoxycholic Acid co-treated with Chenodeoxycholic Acid co-treated with Glycodeoxycholic Acid co-treated with Glycocholic Acid co-treated with Cyclosporine] results in decreased expression of HSD3B7 mRNA (PMID 33819548)
- [Atazanavir Sulfate co-treated with Glycochenodeoxycholic Acid co-treated with Deoxycholic Acid co-treated with Chenodeoxycholic Acid co-treated with Glycodeoxycholic Acid co-treated with Glycocholic Acid] results in decreased expression of HSPA5 mRNA (PMID 32152650)
- [Cyclosporine co-treated with Glycochenodeoxycholic Acid co-treated with Deoxycholic Acid co-treated with Chenodeoxycholic Acid co-treated with Glycodeoxycholic Acid co-treated with Glycocholic Acid] results in increased expression of HSPA5 mRNA (PMID 32152650)
- [Glycochenodeoxycholic Acid co-treated with Deoxycholic Acid co-treated with Chenodeoxycholic Acid co-treated with Glycodeoxycholic Acid co-treated with Glycocholic Acid] results in decreased expression of HSPA5 mRNA (PMID 32152650)
- [nefazodone co-treated with Glycochenodeoxycholic Acid co-treated with Deoxycholic Acid co-treated with Chenodeoxycholic Acid co-treated with Glycodeoxycholic Acid co-treated with Glycocholic Acid] results in increased expression of HSPA5 mRNA (PMID 32152650)
- [Triclosan co-treated with Glycochenodeoxycholic Acid co-treated with Deoxycholic Acid co-treated with Chenodeoxycholic Acid co-treated with Glycodeoxycholic Acid co-treated with Glycocholic Acid] results in increased expression of HSPA6 mRNA (PMID 34589561)
- [Cyclosporine co-treated with Glycochenodeoxycholic Acid co-treated with Deoxycholic Acid co-treated with Chenodeoxycholic Acid co-treated with Glycodeoxycholic Acid co-treated with Glycocholic Acid] results in increased expression of HSPB8 mRNA (PMID 32152650)
- [6-hydroxy-5-((p- sulfophenyl)azo)-2-naphthalenesulfonic acid disodium salt co-treated with Glycochenodeoxycholic Acid co-treated with Deoxycholic Acid co-treated with Chenodeoxycholic Acid co-treated with Glycodeoxycholic Acid co-treated with Glycocholic Acid] results in increased expression of HTATIP2 mRNA (PMID 34589561)
- [Glycochenodeoxycholic Acid co-treated with Deoxycholic Acid co-treated with Chenodeoxycholic Acid co-treated with Glycodeoxycholic Acid co-treated with Glycocholic Acid co-treated with Atazanavir Sulfate] results in increased expression of IER3 mRNA (PMID 33819548)
- [Glycochenodeoxycholic Acid co-treated with Deoxycholic Acid co-treated with Chenodeoxycholic Acid co-treated with Glycodeoxycholic Acid co-treated with Glycocholic Acid co-treated with Cyclosporine] results in increased expression of IER3 mRNA (PMID 33819548)
- [Glycochenodeoxycholic Acid co-treated with Deoxycholic Acid co-treated with Chenodeoxycholic Acid co-treated with Glycodeoxycholic Acid co-treated with Glycocholic Acid co-treated with nefazodone] results in increased expression of IER3 mRNA (PMID 33819548)
- [Glycochenodeoxycholic Acid co-treated with Deoxycholic Acid co-treated with Chenodeoxycholic Acid co-treated with Glycodeoxycholic Acid co-treated with Glycocholic Acid co-treated with 6-hydroxy-5-((p- sulfophenyl)azo)-2-naphthalenesulfonic acid disodium salt] results in decreased expression of IFI16 mRNA (PMID 33819548)
- [Glycochenodeoxycholic Acid co-treated with Deoxycholic Acid co-treated with Chenodeoxycholic Acid co-treated with Glycodeoxycholic Acid co-treated with Glycocholic Acid co-treated with Atazanavir Sulfate] results in increased expression of IFI16 mRNA (PMID 33819548)
- [Glycochenodeoxycholic Acid co-treated with Deoxycholic Acid co-treated with Chenodeoxycholic Acid co-treated with Glycodeoxycholic Acid co-treated with Glycocholic Acid co-treated with Cyclosporine] results in increased expression of IFI16 mRNA (PMID 33819548)
- [Glycochenodeoxycholic Acid co-treated with Deoxycholic Acid co-treated with Chenodeoxycholic Acid co-treated with Glycodeoxycholic Acid co-treated with Glycocholic Acid co-treated with nefazodone] results in increased expression of IFI16 mRNA (PMID 33819548)
- [Glycochenodeoxycholic Acid co-treated with Deoxycholic Acid co-treated with Chenodeoxycholic Acid co-treated with Glycodeoxycholic Acid co-treated with Glycocholic Acid co-treated with Tartrazine] results in increased expression of IFI16 mRNA (PMID 33819548)
- [Glycochenodeoxycholic Acid co-treated with Deoxycholic Acid co-treated with Chenodeoxycholic Acid co-treated with Glycodeoxycholic Acid co-treated with Glycocholic Acid co-treated with Acetaminophen] results in decreased expression of IFI27 mRNA (PMID 33819548)
- [Glycochenodeoxycholic Acid co-treated with Deoxycholic Acid co-treated with Chenodeoxycholic Acid co-treated with Glycodeoxycholic Acid co-treated with Glycocholic Acid co-treated with Atazanavir Sulfate] results in increased expression of IFI27 mRNA (PMID 33819548)
- [Glycochenodeoxycholic Acid co-treated with Deoxycholic Acid co-treated with Chenodeoxycholic Acid co-treated with Glycodeoxycholic Acid co-treated with Glycocholic Acid co-treated with Cyclosporine] results in increased expression of IFI27 mRNA (PMID 33819548)
- [Glycochenodeoxycholic Acid co-treated with Deoxycholic Acid co-treated with Chenodeoxycholic Acid co-treated with Glycodeoxycholic Acid co-treated with Glycocholic Acid co-treated with nefazodone] results in increased expression of IFI27 mRNA (PMID 33819548)
- [Glycochenodeoxycholic Acid co-treated with Deoxycholic Acid co-treated with Chenodeoxycholic Acid co-treated with Glycodeoxycholic Acid co-treated with Glycocholic Acid co-treated with Tartrazine] results in increased expression of IFI27 mRNA (PMID 33819548)
- [Glycochenodeoxycholic Acid co-treated with Deoxycholic Acid co-treated with Chenodeoxycholic Acid co-treated with Glycodeoxycholic Acid co-treated with Glycocholic Acid] results in increased expression of IFI27 mRNA (PMID 33819548)
- [Triclosan co-treated with Glycochenodeoxycholic Acid co-treated with Deoxycholic Acid co-treated with Chenodeoxycholic Acid co-treated with Glycodeoxycholic Acid co-treated with Glycocholic Acid] results in increased expression of IFI27 mRNA (PMID 34589561)
- [Triclosan co-treated with Glycochenodeoxycholic Acid co-treated with Deoxycholic Acid co-treated with Chenodeoxycholic Acid co-treated with Glycodeoxycholic Acid co-treated with Glycocholic Acid] results in increased expression of IFI44 mRNA (PMID 34589561)
- [Triclosan co-treated with Glycochenodeoxycholic Acid co-treated with Deoxycholic Acid co-treated with Chenodeoxycholic Acid co-treated with Glycodeoxycholic Acid co-treated with Glycocholic Acid] results in increased expression of IFI44L mRNA (PMID 34589561)
- [Triclosan co-treated with Glycochenodeoxycholic Acid co-treated with Deoxycholic Acid co-treated with Chenodeoxycholic Acid co-treated with Glycodeoxycholic Acid co-treated with Glycocholic Acid] results in increased expression of IFI6 mRNA (PMID 34589561)
- [Triclosan co-treated with Glycochenodeoxycholic Acid co-treated with Deoxycholic Acid co-treated with Chenodeoxycholic Acid co-treated with Glycodeoxycholic Acid co-treated with Glycocholic Acid] results in increased expression of IFIT1 mRNA (PMID 34589561)
- [Triclosan co-treated with Glycochenodeoxycholic Acid co-treated with Deoxycholic Acid co-treated with Chenodeoxycholic Acid co-treated with Glycodeoxycholic Acid co-treated with Glycocholic Acid] results in increased expression of IFIT3 mRNA (PMID 34589561)
- [Triclosan co-treated with Glycochenodeoxycholic Acid co-treated with Deoxycholic Acid co-treated with Chenodeoxycholic Acid co-treated with Glycodeoxycholic Acid co-treated with Glycocholic Acid] results in increased expression of IFITM1 mRNA (PMID 34589561)
- [Acetaminophen co-treated with Glycochenodeoxycholic Acid co-treated with Deoxycholic Acid co-treated with Chenodeoxycholic Acid co-treated with Glycodeoxycholic Acid co-treated with Glycocholic Acid] results in increased expression of IFRD1 mRNA (PMID 34589561)
- [Glycochenodeoxycholic Acid co-treated with Deoxycholic Acid co-treated with Chenodeoxycholic Acid co-treated with Glycodeoxycholic Acid co-treated with Glycocholic Acid] results in increased expression of IGF1 mRNA (PMID 34589561)
- [Glycochenodeoxycholic Acid co-treated with Deoxycholic Acid co-treated with Chenodeoxycholic Acid co-treated with Glycodeoxycholic Acid co-treated with Glycocholic Acid co-treated with 6-hydroxy-5-((p- sulfophenyl)azo)-2-naphthalenesulfonic acid disodium salt] results in increased expression of IGFBP1 mRNA (PMID 33819548)
- [Glycochenodeoxycholic Acid co-treated with Deoxycholic Acid co-treated with Chenodeoxycholic Acid co-treated with Glycodeoxycholic Acid co-treated with Glycocholic Acid co-treated with Acetaminophen] results in decreased expression of IGFBP1 mRNA (PMID 33819548)
- [Glycochenodeoxycholic Acid co-treated with Deoxycholic Acid co-treated with Chenodeoxycholic Acid co-treated with Glycodeoxycholic Acid co-treated with Glycocholic Acid co-treated with Atazanavir Sulfate] results in increased expression of IGFBP1 mRNA (PMID 33819548)
- [Glycochenodeoxycholic Acid co-treated with Deoxycholic Acid co-treated with Chenodeoxycholic Acid co-treated with Glycodeoxycholic Acid co-treated with Glycocholic Acid co-treated with Cyclosporine] results in increased expression of IGFBP1 mRNA (PMID 33819548)
- [Glycochenodeoxycholic Acid co-treated with Deoxycholic Acid co-treated with Chenodeoxycholic Acid co-treated with Glycodeoxycholic Acid co-treated with Glycocholic Acid co-treated with nefazodone] results in increased expression of IGFBP1 mRNA (PMID 33819548)
- [Glycochenodeoxycholic Acid co-treated with Deoxycholic Acid co-treated with Chenodeoxycholic Acid co-treated with Glycodeoxycholic Acid co-treated with Glycocholic Acid] results in decreased expression of IGFBP1 mRNA (PMID 33819548)
- [Acetaminophen co-treated with Glycochenodeoxycholic Acid co-treated with Deoxycholic Acid co-treated with Chenodeoxycholic Acid co-treated with Glycodeoxycholic Acid co-treated with Glycocholic Acid] results in increased expression of IGFBP3 mRNA (PMID 34589561)
- [Glycochenodeoxycholic Acid co-treated with Deoxycholic Acid co-treated with Chenodeoxycholic Acid co-treated with Glycodeoxycholic Acid co-treated with Glycocholic Acid co-treated with 6-hydroxy-5-((p- sulfophenyl)azo)-2-naphthalenesulfonic acid disodium salt] results in increased expression of IL1R1 mRNA (PMID 33819548)
- [Glycochenodeoxycholic Acid co-treated with Deoxycholic Acid co-treated with Chenodeoxycholic Acid co-treated with Glycodeoxycholic Acid co-treated with Glycocholic Acid co-treated with Acetaminophen] results in increased expression of IL1R1 mRNA (PMID 33819548)
- [Glycochenodeoxycholic Acid co-treated with Deoxycholic Acid co-treated with Chenodeoxycholic Acid co-treated with Glycodeoxycholic Acid co-treated with Glycocholic Acid co-treated with Tartrazine] results in increased expression of IL1R1 mRNA (PMID 33819548)
- [Glycochenodeoxycholic Acid co-treated with Deoxycholic Acid co-treated with Chenodeoxycholic Acid co-treated with Glycodeoxycholic Acid co-treated with Glycocholic Acid co-treated with Triclosan] results in increased expression of IL1R1 mRNA (PMID 33819548)
- [Tartrazine co-treated with Glycochenodeoxycholic Acid co-treated with Deoxycholic Acid co-treated with Chenodeoxycholic Acid co-treated with Glycodeoxycholic Acid co-treated with Glycocholic Acid] results in increased expression of IL1RL1 mRNA (PMID 34589561)
- [Glycochenodeoxycholic Acid co-treated with Deoxycholic Acid co-treated with Chenodeoxycholic Acid co-treated with Glycodeoxycholic Acid co-treated with Glycocholic Acid co-treated with 6-hydroxy-5-((p- sulfophenyl)azo)-2-naphthalenesulfonic acid disodium salt] results in decreased expression of IL6 mRNA (PMID 33819548)
- [Glycochenodeoxycholic Acid co-treated with Deoxycholic Acid co-treated with Chenodeoxycholic Acid co-treated with Glycodeoxycholic Acid co-treated with Glycocholic Acid co-treated with Atazanavir Sulfate] results in decreased expression of IL6 mRNA (PMID 33819548)
- [Glycochenodeoxycholic Acid co-treated with Deoxycholic Acid co-treated with Chenodeoxycholic Acid co-treated with Glycodeoxycholic Acid co-treated with Glycocholic Acid co-treated with Cyclosporine] results in increased expression of IL6 mRNA (PMID 33819548)
- [Glycochenodeoxycholic Acid co-treated with Deoxycholic Acid co-treated with Chenodeoxycholic Acid co-treated with Glycodeoxycholic Acid co-treated with Glycocholic Acid] results in decreased expression of IL6 mRNA (PMID 33819548)
- [Tartrazine co-treated with Glycochenodeoxycholic Acid co-treated with Deoxycholic Acid co-treated with Chenodeoxycholic Acid co-treated with Glycodeoxycholic Acid co-treated with Glycocholic Acid] results in increased expression of IL6 mRNA (PMID 34589561)
- [Glycochenodeoxycholic Acid co-treated with Deoxycholic Acid co-treated with Chenodeoxycholic Acid co-treated with Glycodeoxycholic Acid co-treated with Glycocholic Acid] results in decreased expression of INHBA mRNA (PMID 34589561)
- [6-hydroxy-5-((p- sulfophenyl)azo)-2-naphthalenesulfonic acid disodium salt co-treated with Glycochenodeoxycholic Acid co-treated with Deoxycholic Acid co-treated with Chenodeoxycholic Acid co-treated with Glycodeoxycholic Acid co-treated with Glycocholic Acid] results in increased expression of INSC mRNA (PMID 34589561)
- [Triclosan co-treated with Glycochenodeoxycholic Acid co-treated with Deoxycholic Acid co-treated with Chenodeoxycholic Acid co-treated with Glycodeoxycholic Acid co-treated with Glycocholic Acid] results in increased expression of ISG15 mRNA (PMID 34589561)
- [Glycochenodeoxycholic Acid co-treated with Deoxycholic Acid co-treated with Chenodeoxycholic Acid co-treated with Glycodeoxycholic Acid co-treated with Glycocholic Acid] results in increased expression of ITIH3 mRNA (PMID 34589561)
- [Triclosan co-treated with Glycochenodeoxycholic Acid co-treated with Deoxycholic Acid co-treated with Chenodeoxycholic Acid co-treated with Glycodeoxycholic Acid co-treated with Glycocholic Acid] results in increased expression of ITIH3 mRNA (PMID 34589561)
- [Atazanavir Sulfate co-treated with Glycochenodeoxycholic Acid co-treated with Deoxycholic Acid co-treated with Chenodeoxycholic Acid co-treated with Glycodeoxycholic Acid co-treated with Glycocholic Acid] results in increased expression of JUN mRNA (PMID 32152650)
- [Cyclosporine co-treated with Glycochenodeoxycholic Acid co-treated with Deoxycholic Acid co-treated with Chenodeoxycholic Acid co-treated with Glycodeoxycholic Acid co-treated with Glycocholic Acid] results in increased expression of JUN mRNA (PMID 32152650)
- [Glycochenodeoxycholic Acid co-treated with Deoxycholic Acid co-treated with Chenodeoxycholic Acid co-treated with Glycodeoxycholic Acid co-treated with Glycocholic Acid co-treated with 6-hydroxy-5-((p- sulfophenyl)azo)-2-naphthalenesulfonic acid disodium salt] results in increased expression of JUN mRNA (PMID 33819548)
- [Glycochenodeoxycholic Acid co-treated with Deoxycholic Acid co-treated with Chenodeoxycholic Acid co-treated with Glycodeoxycholic Acid co-treated with Glycocholic Acid co-treated with Acetaminophen] results in increased expression of JUN mRNA (PMID 33819548)
- [Glycochenodeoxycholic Acid co-treated with Deoxycholic Acid co-treated with Chenodeoxycholic Acid co-treated with Glycodeoxycholic Acid co-treated with Glycocholic Acid co-treated with Tartrazine] results in decreased expression of JUN mRNA (PMID 33819548)
- [Glycochenodeoxycholic Acid co-treated with Deoxycholic Acid co-treated with Chenodeoxycholic Acid co-treated with Glycodeoxycholic Acid co-treated with Glycocholic Acid co-treated with Tartrazine] results in increased expression of JUN mRNA (PMID 33819548)
- [Glycochenodeoxycholic Acid co-treated with Deoxycholic Acid co-treated with Chenodeoxycholic Acid co-treated with Glycodeoxycholic Acid co-treated with Glycocholic Acid co-treated with Triclosan] results in increased expression of JUN mRNA (PMID 33819548)
- [Glycochenodeoxycholic Acid co-treated with Deoxycholic Acid co-treated with Chenodeoxycholic Acid co-treated with Glycodeoxycholic Acid co-treated with Glycocholic Acid] results in increased expression of JUN mRNA (PMID 32152650)
